Ortholog: cyclin Y
KEGG ortholog K27905
Symbol: CCNY

[Functional classification]
KEGG Orthology (KO) > Brite Hierarchies > Protein families: genetic information processing > Chromosome and associated proteins
Chromosome and associated proteins > Eukaryotic type > Centrosome formation proteins > Cyclins

[Genes in model organisms]
Homo sapiens (human): CCNYL1B, CCNYL1, CCNY
Mus musculus (house mouse): Ccnyl1, Ccny
Drosophila melanogaster (fruit fly): CycY
Caenorhabditis elegans (nematode): cyy-1
Rattus norvegicus (rat): Ccnyl1, Ccny
Danio rerio (zebrafish): ccny, ccnyl1

[Cross-references]
GO: 0061575

[References]
Mikolcevic P et al. Cyclin-dependent kinase 16/PCTAIRE kinase 1 is activated by cyclin Y and is essential for spermatogenesis. Mol Cell Biol 32:868-79 (2012) PMID:22184064
Sun T et al. PFTK1 interacts with cyclin Y to activate non-canonical Wnt signaling in hepatocellular carcinoma. Biochem Biophys Res Commun 449:163-8 (2014) PMID:24824184
